Ift57: innate immunity interactions
Curated in InnateDB. Organism: Mus musculus.

Ift57 interacts with Cebpd (physical association; Ift57 dna). chromatin immunoprecipitation array, macrophage, bone marrow, PMID 19270711